Nuclear inhibitor of protein phosphatase 1 (gene PPP1R8, UniProt Q12972, HMDBP08791, locus 1p35); also called ARD-1, Activator of RNA decay, NIPP-1, Protein phosphatase 1 regulatory inhibitor subunit 8

Organism: Homo sapiens
EC: 3.1.4.-
Location: Isoform Gamma:Cytoplasm
General function: Involved in DNA binding
Specific function: Isoform Gamma is a site-specific single-strand endoribonuclease that cleaves single strand RNA 3' to purines and pyrimidines in A+U-rich regions. It generates 5'-phosphate termini at the site of cleavage. This isoform does not inhibit PP-1. May be implicated in mRNA splicing
Domains: FHA (PF00498)

Associated metabolites:
Magnesium; Phosphate

References:
PMID 15489334, PMID 16710414, PMID 14699119, PMID 11739654, PMID 7524097, PMID 10103062, PMID 7499293, PMID 9153239, PMID 10432294, PMID 10564811, PMID 11104670, PMID 10827081, PMID 11034904, PMID 11909864, PMID 12105215, PMID 12788942